A compound

## Properties
* Formula: C10H16O
* Exact mass: 152.1201
* Mol weight: 152.23

## Reactions
* this compound + NAD+ + H2O <=> trans-2-Methyl-5-isopropylhexa-2,5-dienoic acid + NADH + H+ (R06408, EC 1.2.1.-)

## Pathways
* Pinene, camphor and geraniol degradation (map00907)

## Classification
* Lipids > PR  Prenol lipids > PR01 Isoprenoids > PR0102 C10 isoprenoids (monoterpenes) > PR010202 Irregular acyclic monoterpenoids

The compound described above: trans-2-Methyl-5-isopropylhexa-2,5-dienal
KEGG compound C11942

## Cross-references
* CAS: 112077-94-8
* PubChem: 14103
* ChEBI: 27049
* NIKKAJI: J2.002.540I
